Isotetradecanoyllipoteichoic acid (n=24), linked, glucose substituted (cpd15760) in ModelSEED biochemistry

formula C259H464O255P24, charge -24, mass 8396.0

Formed in:
- 24 UDP-glucose + Isotetradecanoyllipoteichoic acid (n=24), linked, unsubstituted <=> 24 UDP + 24 H+ + Isotetradecanoyllipoteichoic acid (n=24), linked, glucose substituted (rxn10303, EC 2.4.1.52)
Consumed in:
- 0.004866 Palmitoyllipoteichoic acid (n=24), linked, unsubstituted + 0.001122 Myristoyllipoteichoic acid (n=24), linked, unsubstituted + 0.001761 Stearoyllipoteichoic acid (n=24), linked, unsubstituted + 0.003687 Isoheptadecanoyllipoteichoic acid (n=24), linked, unsubstituted + 0.008667 Anteisoheptadecanoyllipoteichoic acid (n=24), linked, unsubstituted + 0.0005365 Isotetradecanoyllipoteichoic acid (n=24), linked, unsubstituted + 0.009356 Isopentadecanoyllipoteichoic acid (n=24), linked, unsubstituted + 0.01585 Anteisopentadecanoyllipoteichoic acid (n=24), linked, unsubstituted + 0.002264 Isohexadecanoyllipoteichoic acid (n=24), linked, unsubstituted + 0.002269 Palmitoyllipoteichoic acid (n=24), linked, glucose substituted + 0.0005201 Myristoyllipoteichoic acid (n=24), linked, glucose substituted + 0.0008257 Stearoyllipoteichoic acid (n=24), linked, glucose substituted + 0.001724 Isoheptadecanoyllipoteichoic acid (n=24), linked, glucose substituted + 0.004053 Anteisoheptadecanoyllipoteichoic acid (n=24), linked, glucose substituted + 0.0002488 Isotetradecanoyllipoteichoic acid (n=24), linked, glucose substituted + 0.00435 Isopentadecanoyllipoteichoic acid (n=24), linked, glucose substituted + 0.00737 Anteisopentadecanoyllipoteichoic acid (n=24), linked, glucose substituted + 0.001056 Isohexadecanoyllipoteichoic acid (n=24), linked, glucose substituted + 0.002032 Palmitoyllipoteichoic acid (n=24), linked, N-acetyl-D-glucosamine + 0.0004655 Myristoyllipoteichoic acid (n=24), linked, N-acetyl-D-glucosamine + 0.0007401 Stearoyllipoteichoic acid (n=24), linked, N-acetyl-D-glucosamine + 0.001545 Isoheptadecanoyllipoteichoic acid (n=24), linked, N-acetyl-D-glucosamine + 0.003631 Anteisoheptadecanoyllipoteichoic acid (n=24), linked, N-acetyl-D-glucosamine + 0.0002227 Isotetradecanoyllipoteichoic acid (n=24), linked, N-acetyl-D-glucosamine + 0.003895 Isopentadecanoyllipoteichoic acid (n=24), linked, N-acetyl-D-glucosamine + 0.006599 Anteisopentadecanoyllipoteichoic acid (n=24), linked, N-acetyl-D-glucosamine + 0.0009457 Isohexadecanoyllipoteichoic acid (n=24), linked, N-acetyl-D-glucosamine + 0.006441 Palmitoyllipoteichoic acid (n=24), linked, D-alanine substituted + 0.00148 Myristoyllipoteichoic acid (n=24), linked, D-alanine substituted + 0.002339 Stearoyllipoteichoic acid (n=24), linked, D-alanine substituted + 0.004889 Isoheptadecanoyllipoteichoic acid (n=24), linked, D-alanine substituted + 0.01149 Anteisoheptadecanoyllipoteichoic acid (n=24), linked, D-alanine substituted + 0.0007078 Isotetradecanoyllipoteichoic acid (n=24), linked, D-alanine substituted + 0.01236 Isopentadecanoyllipoteichoic acid (n=24), linked, D-alanine substituted + 0.02094 Anteisopentadecanoyllipoteichoic acid (n=24), linked, D-alanine substituted + 0.002997 Isohexadecanoyllipoteichoic acid (n=24), linked, D-alanine substituted <=> Lipoteichoic acid content (rxn10200)
- 2.95e-05 Isoheptadecanoyllipoteichoic acid (n=24), linked, glucose substituted + 2.98e-05 Isotetradecanoyllipoteichoic acid (n=24), linked, glucose substituted + 2.97e-05 Isopentadecanoyllipoteichoic acid (n=24), linked, glucose substituted + 2.96e-05 Isohexadecanoyllipoteichoic acid (n=24), linked, glucose substituted <=> Isobranched, glucose lipoteichoic acid (rxn12475)